tRNA(Sec) (cpd16440) in ModelSEED biochemistry

formula C10H13N3O2S, charge 0, mass 239.0

KEGG C16636

Consumed in:
- ATP + L-Serine + tRNA(Sec) <=> PPi + AMP + L-Seryl-tRNA(Sec) (rxn11747, EC 6.1.1.11)
- ATP + L-Serine + tRNA(Sec) <=> 2 ADP + PPi + AMP + L-Seryl-tRNA(Sec) (rxn31730, EC 6.1.1.11)